MNXR185412: 3-dehydro-bile acid Delta(4,6)-reductase

Reaction: NADH (MNXM10) + H(+) (MNXM1) + 12alpha-hydroxy-3-oxochola-4-en-24-oate (MNXM26720) = 12alpha-hydroxy-3-oxo-5beta-cholan-24-oate (MNXM29311) + NAD(+) (MNXM8)
Mass and charge balanced.
EC numbers: 1.3.1.114 (3-dehydro-bile acid Delta(4,6)-reductase)

The same reaction in each source database:
- MetaCyc RXN-19428: 3-dehydrodeoxycholate + NAD+ <= 12-alpha-hydroxy-3 oxochol-4-enoate + NADH + H+
- Rhea 74307: 12alpha-hydroxy-3-oxo-5beta-cholan-24-oate + NAD(+) = 12alpha-hydroxy-3-oxochola-4-en-24-oate + NADH + H(+)
- ModelSEED rxn43871: NAD + 12alpha-hydroxy-3-oxo-5beta-cholan-24-oate = NADH + H+ + 12-alpha-hydroxy-3 oxochol-4-enoate
